Complex: SCF(COI1) ubiquitin ligase complex, variant CUL2-RBX1B-SKP1A
Organism: Arabidopsis thaliana
Complex Portal accession: CPX-1492
Also called: CRL1 complex; Cullin-RING Ligase 1 complex; Cullin-RING ubiquitin Ligase 1 complex; Cullin-Really Interesting New Gene E3 Ligase 1; Cullin-RING E3 ubiquitin ligase 1; SCF-COI1 ubiquitin-ligase complex
Assembly: Heterotetramer

SCF(COI1) is a member of the SCF (Skp1-Cullin-F-box) E3 ubiquitin ligase family, which catalyse the last step of ubiquitination cascade, promoting transfer of ubiquitin from an E2 enzyme to form a covalent bond with a substrate lysine. It perceives jasmonate signal and degrades Jasmonate ZIM Domain (JAZ) proteins, which repress the transcription factor MYC2 (Q39204) that binds to cis-acting elements of jasmonate response genes.

Properties: CUL2 is rigid and elongated and functions as a scaffold in the complex. SKP1A binds to the N-terminal Cullin repeat region 1 of CUL2 (CR1) and acts as an adapter recruiting the F-box protein COI1 which binds jasmonate and the substrate JAZ proteins. RBX1B binds to the C-terminal cullin-homology domain of CUL2 (CH) and recruits the E2 enzyme. N-terminal tri-helical F-box motif of COI1 binds to SKP1A via its C-terminal horseshoe-shaped solenoid domain formed by 18 tandem leucine-rich repeats (LRR). The top surface of the COI1 LRR domain has three long intra-repeat loops (loop-2, loop-12 and loop-14) that are involved in hormone and polypeptide substrate binding. The short Glu200-Val220 sequence of JAZ family protein TIFY10A (Q9LMA8) functions as the JAZ1 degron. Inositol pentakisphosphate functions as a cofactor of COI1 and potentiates jasmonate perception by the complex.

Gene Ontology: SCF ubiquitin ligase complex (GO:0019005); jasmonic acid mediated signaling pathway (GO:0009867); response to jasmonic acid (GO:0009753)

Components:
- jasmonates (CHEBI:24937), 1 copy
- zinc(2+) (CHEBI:29105), 3 copies
- COI1 (Coronatine-insensitive protein 1, UniProt O04197), 1 copy
- SKP1A (SKP1-like protein 1A, UniProt Q39255), 1 copy
- RBX1B (RING-box protein 1b, UniProt Q9M2B0), 1 copy
- CUL2 (Cullin-2, UniProt Q9SRZ0), 1 copy

EC: 2.3.2.27
Evidence: biological system reconstruction evidence based on inference from background scientific knowledge used in manual assertion (ECO:0005547)
References: PMID 21554755, PMID 20927106